Organism: Mus musculus
Source: TRRUST v2
Content: regulatory links found by sentence-based text mining and checked by hand

Activated targets (5):
- Hoxb4 (homeobox B4): PMID 12183370
- Hoxb6 (homeobox B6): PMID 12183370
- Hoxb8 (homeobox B8): PMID 12183370
- Sox2 (SRY (sex determining region Y)-box 2): PMID 18493325
- Zfp42 (zinc finger protein 42): PMID 18493325

Repressed targets (1):
- Trp63 (transformation related protein 63): PMID 24742605

Targets, direction not stated (2):
- Scnn1a (sodium channel, nonvoltage-gated 1 alpha): PMID 24070375
- Fezf2 (Fez family zinc finger 2): PMID 25344075

Transcription factor: Rnf2 (ring finger protein 2)
